RHEA:28178: colneleate synthase

Enzyme classification: EC 4.2.1.121, colneleate synthase
Equation: (9S)-hydroperoxy-(10E,12Z,15Z)-octadecatrienoate = colnelenate + H2O
Left side:
- (9S)-hydroperoxy-(10E,12Z,15Z)-octadecatrienoate [(9S,10E,12Z,15Z)-9-hydroperoxyoctadeca-10,12,15-trienoate]: CHEBI:60962; formula C18H29O4, charge -1; SMILES CC/C=C\C/C=C\C=C\[C@H](CCCCCCCC(=O)[O-])OO
Right side:
- colnelenate: CHEBI:60960; formula C18H27O3, charge -1; SMILES CC/C=C\C/C=C\C=C\O/C=C/CCCCCCC(=O)[O-]
- H2O [water]: CHEBI:15377; formula H2O, charge 0; SMILES O
Reaction SMILES (left to right): CC/C=C\C/C=C\C=C\[C@H](CCCCCCCC(=O)[O-])OO>>CC/C=C\C/C=C\C=C\O/C=C/CCCCCCC(=O)[O-].[H]O[H]
Status: approved, chemically balanced.
Cross-references: MetaCyc RXN-8498

Enzymes curated in Swiss-Prot (4 proteins, 4 organisms):
- Allium sativum (Garlic): CYP74, Divinyl ether synthase CYP74 (Q2WE96; physiological direction left-to-right; experimental; PMID:18326559)
- Nicotiana tabacum (Common tobacco): DES1, Divinyl ether synthase CYP74D3 (Q8W2N5; physiological direction left-to-right; experimental; PMID:17085514)
- Solanum lycopersicum (Tomato) (Lycopersicon esculentum): DES, Divinyl ether synthase CYP74D1 (Q9FPM6; physiological direction left-to-right; experimental; PMID:11060314)
- Solanum tuberosum (Potato): DES, Divinyl ether synthase CYP74D2 (Q9AVQ1; physiological direction left-to-right; experimental; PMID:11696374)

Literature: PMID:11696374, PMID:15670154, PMID:17085514, PMID:18326559
